Organism: Homo sapiens
Assembly: Heterotetramer

Components:
1. VPS37A (Vacuolar protein sorting-associated protein 37A, UniProt Q8NEZ2), 1 copy
2. TSG101 (Tumor susceptibility gene 101 protein, UniProt Q99816), 1 copy
3. UBAP1 (Ubiquitin-associated protein 1, UniProt Q9NZ09), 1 copy
4. VPS28 (Vacuolar protein sorting-associated protein 28 homolog, UniProt Q9UK41), 1 copy

Reactome: R-HSA-184398
Evidence: biological system reconstruction evidence based on paralogy evidence used in manual assertion (ECO:0005546)
References: PMID 21757351, PMID 21757351, PMID 22405001, PMID 32424346, PMID 17145965, PMID 18005716

Complex: ESCRT-I complex, VPS37A-UBAP1 variant
Complex Portal accession: CPX-7181

The ESCRT machinery, consisting of ESCRT-0 (this complex), -I, -II (CPX-2506), -III (CPX-329) and -IV (VPS4A/B complex, CPX-338) has been implicated in membrane scission steps, transforming a single, continuous bilayer into two distinct bilayers, either from within the neck of a vesicle budding away from the cytoplasm or from within a membrane tubule, while segregating cargo throughout the process. Membrane fission processes include: a) the sorting of multivesicular bodies (MVB) in the endocytic pathway; cargoes destined for inclusion into the MVB pathway are covalently modified with ubiquitin, recognized by ubiquitin-binding domains in the early ESCRTs (ESCRT-0, -I, and -II) and sequestered into endosomal microdomains that bud into the endosome as intralumenal vesicles aided by ESCRT-III, b) downregulation of cell-surface receptors, c) repair of plasma membrane wounds, d) abscission of the cellular bridge during cytokineses, d) nuclear envelope sealing by annular fusion and e) budding of virions (especially HIV-1) from the plasma membrane. The ESCRT machinery seems to play an indirect role in the proper functioning of cellular polarity and migration, the miRNA machinery and gene expression regulation. ESCRT-0 binds to and clusters ubiquitinated cargo for delivery into MVBs, and recruits clathrin, ubiquitin ligases, and deubiquitinating enzymes. ESCRT-0 recruits ESCRT-I which engages ESCRT-II to nucleate ESCRT-III polymerization. VPS4A/B complex, also known as ESCRT-IV, disassembles ESCRT-III to recycle its subunits. The ESCRT-III complex facilitates changes in membrane architecture by oligomerizing to form spiral, filament-like tubules, accumulation of which is associated with membrane constriction and fission. Disassembly of ESCRT-III by VPS4A/B may be a required step for fission.

Properties: TSG101, VPS28, and VPS37 form a headpiece region consisting of three pairs of antiparallel helices, one pair from each subunit, spread out in the shape of a fan. There is some evidence of selectivity of pairings of VPS37 and MVB12/UBAP1 family members within ESCRT-I.

Gene Ontology: ESCRT I complex (GO:0000813); endosome membrane (GO:0010008); multivesicular body assembly (GO:0036258); protein transport to vacuole involved in ubiquitin-dependent protein catabolic process via the multivesicular body sorting pathway (GO:0043328); membrane fission (GO:0090148)